SynGO synapse annotation of Iqsec1
GO-CAM causal activity model. Organism: Mus musculus.
Rationale: GEP100/BRAG2/IQSEC1 is a guanine nucleotide exchange factor for Arf6 at excitatory postsynapses. BRAG2 interacts with AMPA receptors (Fig. 1) and can be co-immunoprecipitated with GluA2 from neurons (Fig. 1E). Subcellular fractionation demonstrates an enrichment of BRAG2 in the PSD fractions, similarly to PSD-95 (Fig. 2B, C). BRAG2 mediated activation of Arf6 is necessary for the internalization of AMPA receptors during chemical (mGluR-mediated; Fig.6, 7) and electrical (NMDAR-mediated; Fig.8) LTD at Schaffer Collateral CA3-CA1 synapses in acute hippocampal brain slices. Knock-down using BRAG2-RNAi and Knock-out (KO) using Cre-infected conditional BRAG2 KO mice prevents the expression of LTD. In summary, BRAG2 is essential for the expression of hippocampal LTD, which is mediated by the endocytosis of AMPA receptors. The specificity of the BRAG2 antibody was demonstrated by Western Blot using KD and KO controls (Fig. S3 and S4). 3/7/2017 Pim Fig.3 interaction of Brag2 with the AMPAR subunit regulats its GEF activity towards Arf6. Fig.5 "BRAG2 Mediates mGluR-Induced Arf6 Activation" Fig.7 "BRAG2-Mediated Arf6 Activation Is an Essential Step in mGluR-Induced AMPAR Internalization". Experimental description: Lentiviral stock was injected into the hippocampus of 3-week-old mice (Dittgen et al., 2004).

Annotated activities:
1. activity of Iqsec1 [PMID 20547133]
   part of: postsynaptic modulation of chemical synaptic transmission (occurs in Schaffer collateral - CA1 synapse) [PMID 20547133]

Gene products: Iqsec1